The Chalcoen Bond Donor Trimer (CBDT) Family (TC 1.D.215)

Transporter Classification Database family. Class 1: Channels/Pores; subclass 1.D: Non-Ribosomally Synthesized Channels.

The Chalcoen Bond Donor Trimer (CBDT) Family

Most synthetic anion channels use hydrogen bonds with acidic donors (O–H, N–H) to bind anions. Other interactions such as C–H⋯A, anion–π and halogen bonds have been used in channel design. Chalcogen bonds have been used to make transmembrane anion carriers. Lee et al. 2019 extended that concept to include rod-like molecules that form supramolecular pores spanning the membrane (see figure below). Chalcogen bonds arise from electron donation to σ* orbitals of chalcogens (S, Se), and bond strength increases as the Lewis acid becomes more electron-deficient. Matile and colleagues synthesised dithienothiophene (DTT) trimers designed to provide a chalcogen bond path for anion hopping. Trimer 66a (dubbed acceptor–acceptor–acceptor, AAA) aligns 3 electron-deficient DTTs to give a chain with σ holes located for shuttling anions. Trimer 66b, a donor–donor–acceptor (DDA) analogue with the same length as 66a, has two electron-rich DTT units and is expected to be a weaker Lewis acid than AAA 66a.

Chalcogen bond donor, trimer 66a, with three Lewis acid sulfones (AAA) and a less acidic analogue 66b (DDA) and a schematic (bottom) showing how anions hop along the chalcogen path afforded by trimer 66a. Copyright 2018, Wiley.

Trimer 66a was a potent ion transporter in EYPC LUVs, with a submicromolar EC50 = 0.28 ± 0.05 μM and complete transport (Ymax = 1), uncommon for any transporter. In comparison, the weaker Lewis acid DDA trimer 66b was not as effective as 66a, with EC50 = 3.5 ± 0.3 μM and Ymax of ∼0.5. The authors concluded that the 3σ* holes located along 66a drive anion transport. In addition, trimer 66a, which can span the bilayer, was a better transporter than monomeric DTT sulfone (EC50 = 1.9 μM), which presumably must act as a carrier. Trimer 66a transported NO3 and ClO4 better than the halides. The authors suggested that this selectivity for oxyanions might be due to the formation of bundles of 66a in the membrane, which could provide more chalcogen bond contacts for non-spherical oxyanions.

Consistent with the proposal that AAA trimer 66a forms bundles in the membrane it was active in, voltage-clamp experiments supported numerous conductance values ranging from 0.16 nS to 1.40 nS (corresponding to pores of d = 2.3–7.0 Å). This heterogeneous channel activity indicated that trimer 66a self-assembles into different sized bundles, rather than a well-defined structure. Matile's study shows that chalcogen bonds, like anion–π and halogen bonds, can be used to make functional ion channels. The authors noted that chalcogen bond cascades may lead to design and synthesis of more complex systems, including mechanosensitive channels, active transport pumps and catalytic pores.